Regulon: EutR regulon
Species: Sulfitobacter sp. EE-36
Database: RegPrecise 3
Biological process: Ethanolamine utilization
Effector: Ethanolamine
Regulator family: RpiR
Regulator locus tag: EE36_04408
Regulog: EutR - Rhodobacterales
Regulator type: Transcription factor
Size: 8 genes in 2 operons
Method: comparative genomics reconstruction; positions are relative to the first gene's start codon

Regulated operons:
Operon eutA-eutQ-eutM-eutP-eutB-eutX-eutY
  Site: TGTGAAGCAAAGATTACAGA at -83 (score 4.8)
  eutA (EE36_04403): COG3931: Predicted N-formylglutamate amidohydrolase
  eutQ (EE36_04398): TRAP-type ethanolamine transport system, small permease component
  eutM (EE36_04393): TRAP-type ethanolamine transport system, large permease component
  eutP (EE36_04388): TRAP-type ethanolamine transport system, periplasmic component
  eutB (EE36_04383): glutamine synthetase family protein
  eutX (EE36_04378): Aldehyde dehydrogenase (EC 1.2.1.3)
  eutY (EE36_04373): Alcohol dehydrogenase (EC 1.1.1.1)
Operon eutR
  Site: TCTGTAATCTTTGCTTCACA at -51 (score 4.8)
  eutR (EE36_04408): Transcriptional regulator of ethanolamine utilization, RpiR family
